Organism: Homo sapiens
Source: OmniPath curated transcription factor targets

Targets, with the resources that list them (117):
- ABCB10 (ATP binding cassette subfamily B member 10): ENCODE-proximal
- AGFG2 (ArfGAP with FG repeats 2): ENCODE-distal
- ALG3 (ALG3 alpha-1,3- mannosyltransferase): ENCODE-proximal
- ANKRD30BL (ankyrin repeat domain 30B like): ENCODE-proximal
- AOC3 (amine oxidase copper containing 3): ENCODE-distal
- ASPSCR1 (ASPSCR1 tether for SLC2A4, UBX domain containing): DoRothEA, ENCODE-distal, ReMap
- ATG2A (autophagy related 2A): ENCODE-proximal
- ATPSCKMT (ATP synthase c subunit lysine N-methyltransferase): ENCODE-proximal
- B3GAT3 (beta-1,3-glucuronyltransferase 3): ENCODE-proximal
- BCR (BCR activator of RhoGEF and GTPase): DoRothEA, ENCODE-proximal, ReMap
- BRCA1 (BRCA1 DNA repair associated): ENCODE-distal
- CCDC116 (coiled-coil domain containing 116): ENCODE-proximal
- CCNB1 (cyclin B1): CollecTRI, ExTRI, GOA, SIGNOR; PMID 11875718
- CCT5 (chaperonin containing TCP1 subunit 5): ENCODE-proximal
- CD7 (CD7 molecule): ENCODE-distal
- CEACAM1 (CEA cell adhesion molecule 1): ENCODE-distal
- CHMP7 (charged multivesicular body protein 7): ENCODE-proximal
- CKS1B (CDC28 protein kinase regulatory subunit 1B): ENCODE-proximal
- COQ4 (coenzyme Q4): ENCODE-proximal
- CRKL (CRK like proto-oncogene, adaptor protein): ENCODE-proximal
- CTSH (cathepsin H): ENCODE-distal
- DMPK (DM1 protein kinase): ENCODE-distal
- DNAJC30 (DnaJ heat shock protein family (Hsp40) member C30): ENCODE-distal
- DPEP1 (dipeptidase 1): ENCODE-distal
- DYNC2I1 (dynein 2 intermediate chain 1): ENCODE-proximal
- EBI3 (Epstein-Barr virus induced 3): ENCODE-distal
- ECE2 (endothelin converting enzyme 2): ENCODE-proximal
- EPO (erythropoietin): ENCODE-distal
- ERBB3 (erb-b2 receptor tyrosine kinase 3): ENCODE-distal
- ETFB (electron transfer flavoprotein subunit beta): ENCODE-distal
- ETV4 (ETS variant transcription factor 4): ENCODE-distal
- FBXO17 (F-box protein 17): ENCODE-distal
- FGL1 (fibrinogen like 1): ENCODE-distal
- G6PC1 (glucose-6-phosphatase catalytic subunit 1): ENCODE-distal
- GIN1 (gypsy retrotransposon integrase 1): ENCODE-proximal
- GMEB2 (glucocorticoid modulatory element binding protein 2): ENCODE-proximal
- GNB1L (G protein subunit beta 1 like): ENCODE-proximal
- GPATCH4 (G-patch domain containing 4 (gene/pseudogene)): ENCODE-proximal
- H2AC12 (H2A clustered histone 12): ENCODE-proximal
- H2AC17 (H2A clustered histone 17): ENCODE-proximal
- H2BC11 (H2B clustered histone 11): ENCODE-proximal
- H2BC12 (H2B clustered histone 12): ENCODE-proximal
- H2BC6 (H2B clustered histone 6): ENCODE-proximal
- H4C9 (H4 clustered histone 9): ENCODE-proximal
- HIRA (histone cell cycle regulator): DoRothEA, ENCODE-proximal, ReMap
- HSPA1B (heat shock protein family A (Hsp70) member 1B): ENCODE-proximal
- KIAA0930 (KIAA0930): ENCODE-distal
- KIF23 (kinesin family member 23): ENCODE-proximal
- KLF1 (KLF transcription factor 1): ENCODE-distal
- LYZ (lysozyme): ENCODE-distal
- MAN1B1 (mannosidase alpha class 1B member 1): ENCODE-proximal
- MAPK1 (mitogen-activated protein kinase 1): ENCODE-proximal
- MEIOB (meiosis specific with OB-fold): ENCODE-distal
- MOGAT3 (monoacylglycerol O-acyltransferase 3): ENCODE-distal
- MRPL40 (mitochondrial ribosomal protein L40): ENCODE-proximal
- MRPS18B (mitochondrial ribosomal protein S18B): ENCODE-proximal
- MYC (MYC proto-oncogene, bHLH transcription factor): CollecTRI, DoRothEA, ExTRI, GEREDB, NTNU.Curated, TRRUST; PMID 14716294, 8637719, 8838813, 9872993
- MYCN (MYCN proto-oncogene, bHLH transcription factor): CollecTRI, DoRothEA, TRRUST; PMID 15382088
- MYO16 (myosin XVI): ENCODE-distal
- NBPF1 (NBPF member 1): ENCODE-proximal
- NOTUM (notum, palmitoleoyl-protein carboxylesterase): ENCODE-distal
- NUBP1 (NUBP iron-sulfur cluster assembly factor 1, cytosolic): ENCODE-proximal
- NUP214 (nucleoporin 214): ENCODE-proximal
- P2RX6 (purinergic receptor P2X 6): ENCODE-proximal
- PCDHB5 (protocadherin beta 5): ENCODE-distal
- PDE4DIP (phosphodiesterase 4D interacting protein): ENCODE-proximal
- PI4KA (phosphatidylinositol 4-kinase alpha): ENCODE-proximal
- PLEKHJ1 (pleckstrin homology domain containing J1): ENCODE-proximal
- PPIL2 (peptidylprolyl isomerase like 2): ENCODE-proximal
- PPP1R10 (protein phosphatase 1 regulatory subunit 10): ENCODE-proximal
- PRAME (PRAME nuclear receptor transcriptional regulator): ENCODE-proximal
- PRMT1 (protein arginine methyltransferase 1): ENCODE-distal
- PTPN7 (protein tyrosine phosphatase non-receptor type 7): ENCODE-distal
- QTRT1 (queuine tRNA-ribosyltransferase catalytic subunit 1): ENCODE-proximal
- RAB36 (RAB36, member RAS oncogene family): ENCODE-proximal
- RALGAPB (Ral GTPase activating protein non-catalytic subunit beta): ENCODE-proximal
- RANBP1 (RAN binding protein 1): ENCODE-proximal
- RFX1 (regulatory factor X1): ENCODE-proximal
- RPL12 (ribosomal protein L12): ENCODE-distal
- RPRD1B (regulation of nuclear pre-mRNA domain containing 1B): ENCODE-proximal
- RRP12 (ribosomal RNA processing 12 homolog): ENCODE-proximal
- RSPH14 (radial spoke head 14 homolog): ENCODE-proximal
- RTL10 (retrotransposon Gag like 10): ENCODE-proximal
- S100PBP (S100P binding protein): ENCODE-proximal
- SCFD2 (sec1 family domain containing 2): ENCODE-proximal
- SCN8A (sodium voltage-gated channel alpha subunit 8): ENCODE-distal
- SDF2L1 (stromal cell derived factor 2 like 1): ENCODE-proximal
- SGK1 (serum/glucocorticoid regulated kinase 1): ENCODE-distal
- SHC1 (SHC adaptor protein 1): DoRothEA, ENCODE-proximal, ReMap
- SIRAL2 (SIR2 antiphage like 2): ENCODE-distal
- SLC13A3 (solute carrier family 13 member 3): ENCODE-distal
- SLC25A1 (solute carrier family 25 member 1): ENCODE-proximal
- SLC25A25 (solute carrier family 25 member 25): DoRothEA, ENCODE-proximal, ReMap
- SLC39A5 (solute carrier family 39 member 5): ENCODE-distal
- SLC4A8 (solute carrier family 4 member 8): ENCODE-distal
- SNAP29 (synaptosome associated protein 29): ENCODE-proximal
- SNX16 (sorting nexin 16): ENCODE-proximal
- SPI1 (Spi-1 proto-oncogene): ENCODE-distal
- STAT5A (signal transducer and activator of transcription 5A): ENCODE-distal
- THAP7 (THAP domain containing 7): ENCODE-proximal
- TMEM255B (transmembrane protein 255B): ENCODE-distal
- TNNI3 (troponin I3, cardiac type): ENCODE-distal
- TRIM50 (tripartite motif containing 50): ENCODE-distal
- TRMT2A (tRNA methyltransferase 2A): ENCODE-proximal
- TRUB2 (TruB pseudouridine synthase family member 2): ENCODE-proximal
- TTI1 (TELO2 interacting protein 1): ENCODE-proximal
- UBASH3A (ubiquitin associated and SH3 domain containing A): ENCODE-distal
- UTP20 (UTP20 small subunit processome component): ENCODE-proximal
- VIM (vimentin): ENCODE-distal
- WDR74 (WD repeat domain 74): ENCODE-proximal
- YDJC (YdjC chitooligosaccharide deacetylase homolog): ENCODE-proximal
- YTHDF1 (YTH N6-methyladenosine RNA binding protein F1): ENCODE-proximal
- ZNF280A (zinc finger protein 280A): ENCODE-proximal
- ZNF280B (zinc finger protein 280B): ENCODE-proximal
- ZNF595 (zinc finger protein 595): ENCODE-proximal
- ZNF653 (zinc finger protein 653): ENCODE-proximal
- ZNF718 (zinc finger protein 718): ENCODE-proximal

Transcription factor: MXI1 (MAX interactor 1, dimerization protein)
